Pathway figure: Reaction mechanism and energy profile analysis
Paper: Full-spectrum nonmetallic plasmonic carriers for efficient isopropanol dehydration. Changhai Lu, et al. Nat Commun. 2022;13:6984. PMC9666589, F5

Caption: Detailed reaction pathway of thermocatalytic and photocatalytic isopropanol dehydration on the surface of plasmonic W18O49, and schematic energetics of the reaction activation barrier (from step 2 to 3). Surface oxygen vacancies of W18O49-NWs can absorb H2O molecule to form OH as Brønsted acid sites. Step 1: The isopropanol molecule diffuses to the W18O49 surface to be absorbed isopropanol (Isopropanol*); Step 2: Isopropanol* is activated for the dehydration transition state with C–O bond cleavage and water molecule elimination; Step 3: Isopropanol is dehydrated to be absorbed H2O (H2O*) and propylene (Propylene*); Step 4: H2O* and Propylene* are released from the W18O49 surface. The blue cycle inset at right side shows full-spectrum-modulated plasmonic electron mechanism on W18O49. UV-excited electron transfer from the valence band (VB) to the defect band (DB), causing increased electron density and enhanced surface plasmon resonance (SPR), furthermore, the SPR is excited by Vis–NIR light generating hot electrons that can promote electron transfer during the isopropanol dehydration transition state.
